Pathway figure: Understanding of Immune Escape Mechanisms and Advances in Cancer Immunotherapy
Paper: Understanding of Immune Escape Mechanisms and Advances in Cancer Immunotherapy. Nasrin Aktar, et al. J Oncol. 2022;2022:8901326. PMC8989557, F5

Caption: Mechanism of individualized tumor vaccine combined with ICIs in the treatment of tumors. (a) Tumor cells undergo DNA-specific mutations that produce neoantigens. (b) Specific individualized tumor vaccines enable T cells to express specific TCR receptors that recognize neoantigens, thus enabling T cells to target tumor tissues. (c) Combined with the PD-1/PD-L1 antibody, the activation of the PD-1/PD-L1 pathway was blocked. This prevents the inactivation of tumor-specific T cells that target neoantigens.
